Trim13 (MGI:MGI:1913847)
Organism: Mus musculus
Type: Gene Ontology causal activity model

Other statements:
- Trim13 (located in cytoplasm) [direct assay: PMID 11331580]